Potassium channel subfamily T member 1 (gene KCNT1, UniProt Q5JUK3, HMDBP07761, locus 9q34.3); also called KCa4.1

Organism: Homo sapiens
Location: Cell membrane; Multi-pass membrane protein
General function: Involved in calcium-activated potassium channel activity
Specific function: Outwardly rectifying potassium channel subunit that may co-assemble with other Slo-type channel subunits. Activated by high intracellular sodium or chloride levels. Activated upon stimulation of G-protein coupled receptors, such as CHRM1 and GRIA1. May be regulated by calcium in the absence of sodium ions (in vitro)
Domains: BK_channel_a (PF03493), Ion_trans_2 (PF07885)

Associated metabolites:
Calcium; Chloride ion; Sodium

Gene Ontology:
Component: cell part; membrane
Function: calcium-activated potassium channel activity; calcium activated cation channel activity; cation channel activity; ion channel activity; ion transmembrane transporter activity; substrate-specific transmembrane transporter activity; transmembrane transporter activity; transporter activity
Process: ion transport; cation transport; transport; establishment of localization; monovalent inorganic cation transport; potassium ion transport

References:
PMID 15164053, PMID 10718198